# DDX53
Organism: Homo sapiens

Complexes listed under this subunit:
DDX53 x2 [PDB; PDB:8kca, PDB:3iuy]